LTB: pathway-derived functional interactions
Reactome functional interaction network. Organism: Homo sapiens.

- LTB acts on [catalysis, same complex, same reaction, shared input] TRAF2.
- LTB acts on [catalysis] FADD, MAP3K5, RIPK1, TRADD.
- LTB is acted on by [catalysis] ADRM1, PSMA1, PSMA2, PSMA3, PSMA4, PSMA5, PSMA6, PSMA7, PSMB1, PSMB2, PSMB3, PSMB4, PSMB5, PSMB6, PSMB7, PSMC1, PSMC2, PSMC3, PSMC4, PSMC5, PSMC6, PSMD1, PSMD11, PSMD12, PSMD13, PSMD14, PSMD2, PSMD3, PSMD6, PSMD7, PSMD8, SEM1.
- LTB is acted on by [expression control] EGR1, ETS1, NFKB1.
- LTB is functionally linked, without direction, to [same complex, same reaction, shared input] BIRC2, BIRC3, MAP3K14, TRAF3.
- LTB is functionally linked, without direction, to [same complex, shared input] LTBR, MADD, TNFRSF1A, TNFRSF1B.
- LTB is functionally linked, without direction, to [same complex] LTA.